Organism: Homo sapiens
Category: Drug Action

## Compounds and other labels in the diagram
Butorphanol

Pathway: Butorphanol Drug Metabolism Action Pathway (SMP0143059, PW144727)